Enzyme: GDP-Man:Man2GlcNAc2-PP-dolichol alpha-1,6-mannosyltransferase
EC 2.4.1.257
Class: Transferases > Glycosyltransferases > Hexosyltransferases
Systematic name: GDP-alpha-D-mannose:alpha-D-Man-(1->3)-beta-D-Man-(1->4)-beta-D-GlcNAc-(1->4)-alpha-D-GlcNAc-diphosphodolichol 6-alpha-D-mannosyltransferase (configuration-retaining)
Also called: GDP-Man:Man2GlcNAc2-PP-Dol alpha-1,6-mannosyltransferase; Alg2 mannosyltransferase (ambiguous); ALG2 (gene name, ambiguous); GDP-Man:Man1GlcNAc2-PP-dolichol mannosyltransferase (ambiguous); GDP-D-mannose:D-Man-alpha-(1->3)-D-Man-beta-(1->4)-D-GlcNAc-beta-(1->4)-D-GlcNAc-diphosphodolichol alpha-6-mannosyltransferase

Reaction:
* GDP-alpha-D-mannose + alpha-D-Man-(1->3)-beta-D-Man-(1->4)-beta-D-GlcNAc-(1->4)-alpha-D-GlcNAc-diphosphodolichol = GDP + alpha-D-Man-(1->3)-[alpha-D-Man-(1->6)]-beta-D-Man-(1->4)-beta-D-GlcNAc-(1->4)-alpha-D-GlcNAc-diphosphodolichol

Reactions in KEGG:
* GDP-D-mannose + G00004 <=> GDP + G00005 (R06238)

Substrates:
* GDP-alpha-D-mannose; alpha-D-Man-(1->3)-beta-D-Man-(1->4)-beta-D-GlcNAc-(1->4)-alpha-D-GlcNAc-diphosphodolichol

Products:
* GDP; alpha-D-Man-(1->3)-[alpha-D-Man-(1->6)]-beta-D-Man-(1->4)-beta-D-GlcNAc-(1->4)-alpha-D-GlcNAc-diphosphodolichol

Pathways:
* N-Glycan biosynthesis (map00510)
* Various types of N-glycan biosynthesis (map00513)
* Metabolic pathways (map01100)

Comment:
* The biosynthesis of asparagine-linked glycoproteins utilizes a dolichyl diphosphate-linked glycosyl donor, which is assembled by the series of membrane-bound glycosyltransferases that comprise the dolichol pathway. Alg2 mannosyltransferase from Saccharomyces cerevisiae carries out an alpha1,3-mannosylation (cf. EC 2.4.1.132) of beta-D-Man-(1->4)-beta-D-GlcNAc-(1->4)-alpha-D-GlcNAc-diphosphodolichol, followed by an alpha1,6-mannosylation, to form the first branched pentasaccharide intermediate of the dolichol pathway [1,2].

Orthologs:
* alpha-1,3/alpha-1,6-mannosyltransferase (ALG2, K03843): human ALG2; budding yeast ALG2; Arabidopsis AT1G78800

History:
* EC 2.4.1.257 created 2011, modified 2012

References:
* Kampf M et al. Biochemical characterization and membrane topology of Alg2 from Saccharomyces cerevisiae as a bifunctional alpha1,3- and 1,6-mannosyltransferase involved in lipid-linked oligosaccharide biosynthesis. J Biol Chem 284:11900-12 (2009) PMID:19282279
* O'Reilly MK et al. In vitro evidence for the dual function of Alg2 and Alg11: essential mannosyltransferases in N-linked glycoprotein biosynthesis. Biochemistry 45:9593-603 (2006) PMID:16878994
